Mir503 (MGI:MGI:3619428)
GO-CAM causal activity model. Organism: Mus musculus.

Annotated activities:
- Mir503 acts causally upstream of or within cellular response to leukemia inhibitory factor [expression pattern: PMID 20439489]
- Mir503 acts causally upstream of or within type B pancreatic cell development [direct assay: PMID 17804764]